UDP-N-acetyl-alpha-D-glucosamine biosynthesis in Streptococcus agalactiae serotype III (strain NEM316)

Class: Nucleotide-sugar biosynthesis

Sub-pathway: N-acetyl-alpha-D-glucosamine 1-phosphate from alpha-D-glucosamine 6-phosphate (route II)
Step 2 of 2: Bifunctional protein GlmU, gene glmU (gbs1594), UniProt Q8E409, EC 2.7.7.23, 2.3.1.157
  alpha-D-glucosamine 1-phosphate + acetyl-CoA = N-acetyl-alpha-D-glucosamine 1-phosphate + CoA + H(+) [RHEA:13725]
  N-acetyl-alpha-D-glucosamine 1-phosphate + UTP + H(+) = UDP-N-acetyl-alpha-D-glucosamine + diphosphate [RHEA:13509]
  Cofactors: Mg(2+)
  Location: Cytoplasm
  Evidence for the pathway: by sequence model

Sub-pathway: UDP-N-acetyl-alpha-D-glucosamine from N-acetyl-alpha-D-glucosamine 1-phosphate
Step 1 of 1: Bifunctional protein GlmU, gene glmU (gbs1594), UniProt Q8E409, EC 2.7.7.23, 2.3.1.157
  alpha-D-glucosamine 1-phosphate + acetyl-CoA = N-acetyl-alpha-D-glucosamine 1-phosphate + CoA + H(+) [RHEA:13725]
  N-acetyl-alpha-D-glucosamine 1-phosphate + UTP + H(+) = UDP-N-acetyl-alpha-D-glucosamine + diphosphate [RHEA:13509]
  Cofactors: Mg(2+)
  Location: Cytoplasm
  Evidence for the pathway: by sequence model
